Type: protein
Organism: Homo sapiens

Curated causal relations that act on it:
- CAMK2A (Calcium/calmodulin-dependent protein kinase type II subunit alpha) down-regulates the activity of [this protein] by phosphorylation at Ser782 (APLATMEsLSDTESL), Ser808 (RSIRGSPsLHAVLER).
  Evidence (PMID 23502535): Activated CaMKII interacted with the C-terminal domain of DGLalpha, phosphorylated two serine residues and inhibited DGLalpha activity.  CaMKIIalpha phosphorylates DGLalpha at Ser808 and Ser782

Regulated entity: DAGLA
Identifier: Q9Y4D2
Protein name: Diacylglycerol lipase-alpha